glycine degradation (creatine biosynthesis)

Organism: Homo sapiens
Source: HumanCyc (Pathway Commons 12) GLYCGREAT-PWY

General Background gly, biosynthesized from glycolytic intermediates via ser (using serine hydroxymethyltransferase, or the glycleav-pwy in reverse direction), is converted to creatine by amidino group transfer from arg to gly to form guanidinoacetate, followed by methyl group transfer from S-adenosyl-L-methionine to guanidinoacetate. creatine is then phosphorylated by creatine kinase to create a pool of creatine-phosphate (phosphocreatine, phosphoryl-creatine), as shown in the pathway link. The creatine-phosphate pool stores energy for the replenishment of ATP during periods of high energy demand. Although this pathway does not occur naturally in lower eucaryotes Saccharomyces cerevisiae has been metabolically engineered to produce intracellular creatine using human L-arginine:glycine amidinotransferase and rat guanidinoacetate methyltransferase. Co-expression of chicken creatine kinase created a phosphagen kinase system in this organism (PMID 12036963). In humans, the main route of creatine biosynthesis involves guanidinoacetate formation in the kidney. It is transported into the blood and methylated to creatine in the liver. It is again transported in the blood and taken up and concentrated in tissues that contain high creatine kinase activity, such as muscle and nerve tissue. Uptake occurs via a specific, Na+-dependent creatine transporter system (PMID 3422462, 18652074, 14977199). However, both of the enzymes involved in this pathway have been detected in other tissues, and the relative contribution of other tissues to total creatine biosynthesis, as well as the significance of inter-tissue transport, remains to be defined. Reviewed in (PMID 10893433). In vivo, creatine can undergo spontaneous, irreversible, nonenzymatic cyclization to creatinine, which is excreted in urine. In vitro however, this reaction is reversible in a pH and temperature-dependent manner. Reviewed in (PMID 10893433). About This Pathway In this pathway, cplx-4682 catalyzes the rate-limiting step. This enzyme is regulated by competitive inhibition of its product, L-ornithine (PMID 7378422), as well as regulation at the pre-translational level (reviewed in (PMID 10893433)). The pathway is significant not only for its importance in energy production, but also human disorders of creatine metabolism result from mutations in the genes encoding arginine:glycine amidinotransferase (AGAT) (PMID 11555793), guanidinoacetate methyltransferase (GAMT) (PMID 8651275) and the creatine transporter (SLC6A8) (PMID 11326334).
References, PMID: 3422462, 11555793, 10893433, 7378422, 8651275, 5071177, 11326334, 12036963

Steps in order:

(1) glycine + L-arginine → guanidinoacetate + L-ornithine
Inputs: gly + arg
Outputs: L-ornithine + guanidinoacetate
Compartment: cytosol
Enzyme or catalyst: AT (GATM) (EC 2.1.4.1)
Where:
  gly = glycine
Next: step 2

(2) guanidinoacetate + S-adenosyl-L-methionine → S-adenosyl-L-homocysteine + creatine + H+
Inputs: S-adenosyl-L-methionine + guanidinoacetate
Outputs: S-adenosyl-L-homocysteine + H+ + creatine
Compartment: cytosol
Enzyme or catalyst: Guanidinoacetate N-methyltransferase (GAMT) (EC 2.1.1.2)

Members (2): GAMT, GATM